# Cevimeline Drug Metabolism Action Pathway (PW144316)

Organism: Homo sapiens
Category: Drug Action

## Compounds and other labels in the diagram
Cevimeline